# Cytochrome b (gene CYTB, UniProt Q3L604, BMDBP01511)

Organism: Bos taurus
Type: enzyme
General function: Energy production and conversion
Specific function: Component of the ubiquinol-cytochrome c reductase complex (complex III or cytochrome b-c1 complex) that is part of the mitochondrial respiratory chain. The b-c1 complex mediates electron transfer from ubiquinol to cytochrome c. Contributes to the generation of a proton gradient across the mitochondrial membrane that is then used for ATP synthesis.

## Associated metabolites
Heme